Glycolysis in Boletus edulis (King bolete)

Class: Carbohydrate degradation

Sub-pathway: pyruvate from D-glyceraldehyde 3-phosphate
Step 1 of 5: Glyceraldehyde-3-phosphate dehydrogenase, gene GPD, UniProt Q00301, EC 1.2.1.12
  D-glyceraldehyde 3-phosphate + phosphate + NAD(+) = (2R)-3-phospho-glyceroyl phosphate + NADH + H(+) [RHEA:10300]
  Location: Cytoplasm
